An enzyme

Reaction:
  (3S)-2,3-epoxy-2,3-dihydrosqualene = lanosterol

Reactions in KEGG:
  (S)-2,3-Epoxysqualene <=> Lanosterol (R03199)

Substrates:
  (3S)-2,3-epoxy-2,3-dihydrosqualene

Products:
  lanosterol

Pathways:
  Steroid biosynthesis (map00100)
  Metabolic pathways (map01100)
  Biosynthesis of secondary metabolites (map01110)

The enzyme described above: lanosterol synthase
EC 5.4.99.7
Class: Isomerases > Intramolecular transferases > Transferring other groups
Systematic name: (3S)-2,3-epoxy-2,3-dihydrosqualene mutase (cyclizing, lanosterol-forming)
Also called: 2,3-epoxysqualene lanosterol cyclase; squalene-2,3-oxide-lanosterol cyclase; lanosterol 2,3-oxidosqualene cyclase; squalene 2,3-epoxide:lanosterol cyclase; 2,3-oxidosqualene sterol cyclase; oxidosqualene cyclase; 2,3-oxidosqualene cyclase; 2,3-oxidosqualene-lanosterol cyclase; oxidosqualene-lanosterol cyclase; squalene epoxidase-cyclase; (S)-2,3-epoxysqualene mutase (cyclizing, lanosterol-forming)

Orthologs:
  lanosterol synthase (LSS, ERG7, K01852): human LSS; budding yeast ERG7; Arabidopsis LAS1

History:
  EC 5.4.99.7 created 1961 as EC 1.99.1.13, transferred 1965 to EC 1.14.1.3, part transferred 1972 to EC 5.4.99.7 rest to EC 1.14.99.7

References:
  Dean PD et al. A soluble 2,3-oxidosqualene sterol cyclase. J Biol Chem 242:3014-5 (1967) PMID:6027261
